Organism: Ajellomyces capsulatus (strain G186AR / H82 / ATCC MYA-2454 / RMSCC 2432) (Darling's disease fungus) (Histoplasma capsulatum)

Sub-pathway: protein N(6)-(lipoyl)lysine from octanoyl-[acyl-carrier-protein]
Step 2 of 2: Lipoyl synthase, mitochondrial, gene HCBG_07690, UniProt C0NXP6, EC 2.8.1.8
  [[Fe-S] cluster scaffold protein carrying a second [4Fe-4S](2+) cluster] + N(6)-octanoyl-L-lysyl-[protein] + 2 oxidized [2Fe-2S]-[ferredoxin] + 2 S-adenosyl-L-methionine + 4 H(+) = [[Fe-S] cluster scaffold protein] + N(6)-[(R)-dihydrolipoyl]-L-lysyl-[protein] + 4 Fe(3+) + 2 hydrogen sulfide + 2 5'-deoxyadenosine + 2 L-methionine + 2 reduced [2Fe-2S]-[ferredoxin] [RHEA:16585]
  Cofactors: [4Fe-4S] cluster
  Location: Mitochondrion
  Evidence for the pathway: by sequence model

Pathway: protein lipoylation via endogenous pathway (protein modification) in Ajellomyces capsulatus (strain G186AR / H82 / ATCC MYA-2454 / RMSCC 2432) (Darling's disease fungus) (Histoplasma capsulatum).
